MNXR171527: reaction in the MetaNetX namespace

Reaction: 1-tetradecanoyl-sn-glycero-3-phosphocholine (MNXM60741) = 1-tetradecanoyl-sn-glycero-2,3-cyclic phosphate (MNXM747390) + choline (MNXM90)
Mass and charge balanced.
Compounds:
- 1-tetradecanoyl-sn-glycero-3-phosphocholine (MNXM60741; chebi:64489), C22H46NO7P, charge 0, SMILES CCCCCCCCCCCCCC(=O)OC[C@@H](O)COP(=O)([O-])OCC[N+](C)(C)C
- 1-tetradecanoyl-sn-glycero-2,3-cyclic phosphate (MNXM747390; chebi:143882), C17H32O6P, charge -1, SMILES CCCCCCCCCCCCCC(=O)OC[C@@H]1COP(=O)([O-])O1
- choline (MNXM90; chebi:15354), C5H14NO, charge 1, SMILES C[N+](C)(C)CCO

The same reaction in each source database:
- Rhea 60604: 1-tetradecanoyl-sn-glycero-3-phosphocholine = 1-tetradecanoyl-sn-glycero-2,3-cyclic phosphate + choline
